# PrpR regulon

Organism: Shewanella sediminis HAW-EB3
Source: RegPrecise 3
Regulator type: Transcription factor
Regulation mode: repressor
Size: 6 genes in 2 operons
Method: comparative genomics reconstruction; positions are relative to the first gene's start codon

Regulated operons:
Operon prpR
  Sites: ATTGTCAACAAT at -188 (score 5.2); ATTGTTGACAAA at -56 (score 4.9); ATTGTCAACCAT at -16 (score 4.5)
  prpR (Ssed_4175): Propionate catabolism operon transcriptional regulator of GntR family
Operon prpR-prpB-prpC-acnD-prpF
  Sites: TTTGTCGACAAT at -91 (score 5.5); ATTGTCGACAAT at -38 (score 5.9)
  prpR (Ssed_2110): Propionate catabolism operon transcriptional regulator of GntR family
  prpB (Ssed_2111): Methylisocitrate lyase (EC 4.1.3.30)
  prpC (Ssed_2112): 2-methylcitrate synthase (EC 2.3.3.5)
  acnD (Ssed_2113): Aconitate hydratase, predicted 2-methylcitrate dehydratase FeS dependent (EC 4.2.1.79)
  prpF (Ssed_2114): Aconitase accessory protein PrpF

Biological process: Methylcitrate utilization
Effector: 2-methylcitrate
Regulator family: GntR/Others
Regulator locus tag: Ssed_2110, Ssed_4175
Regulog: PrpR - Shewanellaceae
